Compound: Lanceotoxin B
KEGG compound C08873

Properties
Formula: C32H44O11
Exact mass: 604.2884
Mol weight: 604.6852

Classification
Phytochemical compounds > Terpenoids > Steroids > Bufanolide

Cross-references
CAS: 93802-98-3
PubChem: 11066
ChEBI: 6372
3DMET: B02481
NIKKAJI: J850.124F
